Category: GDF
Organism: Homo sapiens
Source: CellChatDB complex, pathway

Members (5):
- GDF10, GDF11, GDF15, GDF9, TGFBR2